Pathway figure: Adenosine receptors and pathophysiology of asthma
Paper: Adenosine Receptors and Asthma. Constance N. Wilson, et al. Handb Exp Pharmacol. ;(193):10.1007/978-3-540-89615-9_11. PMC3836209, F2
Candidate Homo sapiens genes, from OCR of the figure and alias matching: ADRA2B, AR, SPACA9, SPG21, ADRA2A

Caption: Adenosine receptors and pathophysiology of asthma. By acting on adenosine receptors (ARs), A1, A2A, A2B, and A3 ARs, adenosine released under conditions of cellular stress as seen in asthmatic airways produces bronchoconstriction and inflammation. The net effect of adenosine on ARs will depend on the relative expression of these receptors on different cell types in asthmatic airways, and is concentration-dependent, as adenosine frequently exhibits opposing effects through the activation of AR subtypes expressed on the same cells coupled to different G proteins and signaling pathways. By acting on A1ARs on bronchial smooth muscle cells and afferent sensory airway nerves, adenosine produces bronchoconstriction. By acting on A1ARs on inflammatory leukocytes such as neutrophils, monocytes, macrophages, and lymphocytes, adenosine produces proinflammatory effects. Activation of A2AARs on the inflammatory cells suppresses the release of proinflammatory cytokines and mediators. Activation of A2AARs coupled to Gs and adenylate cyclase may also lead to bronchial smooth muscle relaxation via the cAMP–PKA (cyclic adenosine monophosphate–protein kinase A) pathway. Activation of A2BARs coupled to Gs and adenylate cyclase induce cytokine release from human bronchial epithelial and smooth muscle cells. Activation of A2BARs on murine bone marrow-derived mast cells (BMMCs) regulates the release of cytokines. The effect of adenosine on A3ARs is species dependent. In mice, rats, and guinea pigs, activation of A3ARs by adenosine produces bronchoconstriction, airway inflammation, mast cell degranulation, and mucus hyperplasia. In humans, activation of A3ARs by adenosine produces anti-inflammatory effects, inhibition of chemotaxis and degranulation of eosinophils and cytokine release from monocytes. Circled times denote inhibition
